SHIP1 Activator AQX-1125 Regulates Osteogenesis and Osteoclastogenesis Through PI3K/Akt and NFKb Signaling
SHIP1 Activator AQX-1125 Regulates Osteogenesis and Osteoclastogenesis Through PI3K/Akt and NF-κb Signaling. Xudong Xie, et al. Front Cell Dev Biol. 2022;10:826023. PMC9014098, F8

AQX-1125 positively regulates osteogenesis through PI3K/Akt signaling and inhibits osteoclastogenesis through NF-κb signaling via activation of SHIP1. Upon AQX-1125 stimulation, SHIP1 was activated in the BMSCs and BMMs. The activated SHIP1 facilitates the phosphorylation of PI3K and Akt in BMSCs, followed by acceleration of the differentiation of BMSCs into osteoblasts. In addition, activated SHIP1 inhibits the NF-κb signaling pathway, which reduces the phosphorylation of p65 and IkBα in BMMs, followed by suppression of the differentiation of BMMs into osteoclasts and the activity of osteoclasts. Overall, AQX-1125 alleviates OVX-induced bone loss.

Candidate Homo sapiens genes, from OCR of the figure and alias matching: PIK3CA, PIK3CB, PIK3CD, PIK3CG, PIK3R3, PIK3R4, PIK3R5, PIK3R6, PIK3R1, PIK3R2, INPP5D, AKT1, AKT2, AKT3, NFKB1, CD40, ARHGEF7, ASCC1, H3P40, RELA, SYT1, GORASP1, WNK1, NFKBIA
